mitoquinone
organism not stated, Comparative Toxicogenomics Database, MeSH C429014

Interactions in context:
- mitoquinone inhibits the reaction [manganese chloride promotes the reaction [Lipopolysaccharides results in increased expression of NOS2 protein]] (PMID 15010209)
